Steroid biosynthesis in Mus musculus (Mouse)

Class: Steroid biosynthesis

Member: Cytochrome P450 11B2, mitochondrial, gene Cyp11b2, UniProt P15539, EC 1.14.15.5, 1.14.15.4
  a steroid + 2 reduced [adrenodoxin] + O2 + 2 H(+) => an 11beta-hydroxysteroid + 2 oxidized [adrenodoxin] + H2O [RHEA:15629]
  21-hydroxyprogesterone + 2 reduced [adrenodoxin] + O2 + 2 H(+) => corticosterone + 2 oxidized [adrenodoxin] + H2O [RHEA:46104]
  corticosterone + 2 reduced [adrenodoxin] + O2 + 2 H(+) => 18-hydroxycorticosterone + 2 oxidized [adrenodoxin] + H2O [RHEA:11872]
  18-hydroxycorticosterone + 2 reduced [adrenodoxin] + O2 + 2 H(+) => aldosterone + 2 oxidized [adrenodoxin] + 2 H2O [RHEA:50792]
  11-deoxycortisol + 2 reduced [adrenodoxin] + O2 + 2 H(+) => cortisol + 2 oxidized [adrenodoxin] + H2O [RHEA:46100]
  21-hydroxyprogesterone + 2 reduced [adrenodoxin] + O2 + 2 H(+) => 18-hydroxy-11-deoxycorticosterone + 2 oxidized [adrenodoxin] + H2O [RHEA:76151]
  cortisol + 2 reduced [adrenodoxin] + O2 + 2 H(+) => 18-hydroxycortisol + 2 oxidized [adrenodoxin] + H2O [RHEA:76019]
  18-hydroxycortisol + 2 reduced [adrenodoxin] + O2 + 2 H(+) => 18-oxocortisol + 2 oxidized [adrenodoxin] + 2 H2O [RHEA:76023]
  testosterone + 2 reduced [adrenodoxin] + O2 + 2 H(+) => 11beta,17beta-dihydroxyandrost-4-ene-3-one + 2 oxidized [adrenodoxin] + H2O [RHEA:86455]
  progesterone + 2 reduced [adrenodoxin] + O2 + 2 H(+) => 11beta-hydroxyprogesterone + 2 oxidized [adrenodoxin] + H2O [RHEA:84067]
  Cofactors: heme
  Location: Mitochondrion inner membrane; Peripheral membrane protein
  Evidence for the pathway: by similarity
